MNXR187614: Enterobacter ribonuclease

Reaction: a 5'-hydroxy-adenosine-3'-[RNA] + an [RNA]-3'-cytidine-3'-phosphate = an [RNA] containing cytidine-adenosine pair + H2O
Not balanced or not checked.
Compounds:
- a 5'-hydroxy-adenosine-3'-[RNA] (MNXM743767; metacycM:5prime-Hydroxy-Adenosine-3prime-RNA), C10H12N5O7P*, charge -1, SMILES [*]OP(=O)([O-])O[C@H]1[C@@H](O)[C@H](N2C=NC3=C2N=CN=C3N)O[C@@H]1CO
- an [RNA]-3'-cytidine-3'-phosphate (MNXM744029; metacycM:RNA-3prime-Cytidine-3prime-P), C9H11N3O11P2*, charge -3, SMILES [*]OP(=O)([O-])OC[C@H]1O[C@@H](N2C=CC(N)=NC2=O)[C@H](O)[C@@H]1OP(=O)([O-])[O-]
- an [RNA] containing cytidine-adenosine pair (MNXM744034; metacycM:RNA-Containing-Cytidine-Adenosine), C19H22N8O17P3*2, charge -3, SMILES [*]OP(=O)([O-])OC[C@H]1O[C@@H](N2C=CC(N)=NC2=O)[C@H](O)[C@@H]1OP(=O)([O-])OC[C@H]1O[C@@H](N2C=NC3=C2N=CN=C3N)[C@H](O)[C@@H]1OP(=O)([O-])O[*]
- H2O (WATER; mnx:WATER), H2O, charge 0, SMILES [H]O[H]
EC numbers: 4.6.1.21 (Enterobacter ribonuclease)

The same reaction in each source database:
- MetaCyc RXN-19938: an [RNA] containing cytidine-adenosine pair + H2O => an [RNA]-3'-cytidine-3'-phosphate + a 5'-hydroxy-adenosine-3'-[RNA] + H+
- ModelSEED rxn47749: H2O + RNA-Containing-Cytidine-Adenosine = H+ + 5prime-Hydroxy-Adenosine-3prime-RNA + RNA-3prime-Cytidine-3prime-P
